Possible Mus musculus genes, matched automatically to the figure's text: Cd44, ras, Grb2

Caption: The model for CD44 action in logarithmic (growth-promoting mode) and confluent (growth-inhibitory mode) growth conditions. Specific ligands determine two functional states of CD44 that influence the cytoplasmic complexes. The ligands of the growth mode have not been defined for CD44. It is, however, known that CD44s, and particularly the larger splice variants CD44v, serve as a platform for the activation of growth factors (GF). GFR, growth factor receptor; PPi, inactive protein phosphatase; PPa, active protein phosphatase; ERM, ezrin, radixin, and moesin. Merlin (NF2), which is an inhibitor for the Ras–Raf–Mek–Erk pathway, is inactivated by phosphorylation in the growth-promoting mode for CD44.
Paper: Aberrant Splicing of Estrogen Receptor, HER2, and CD44 Genes in Breast Cancer. Kazushi Inoue, et al. Genet Epigenet. 2015;7:19-32. PMC4669075, F4
Pathway figure: Model for CD44 action in logarithmic (growth-promoting mode) and confluent (growth-inhibitory mode) growth conditions
